Organism: Homo sapiens
Source: CollecTRI2
Regulator class: other regulator or complex
Content: signed links from curated resources and from text mining of abstracts (ExTRI2); counts in brackets are statements of an increase or a decrease

Activated targets (1):
- COX4I1 (cytochrome c oxidase subunit 4I1): SIGNOR (2 up, 0 down); PMID 25683715

Regulator: FASTKD5 (FASTK mitochondrial RNA regulator 5)
